Organism: Chlorobium chlorochromatii (strain CaD3)

Sub-pathway: L-homocysteine from S-adenosyl-L-homocysteine
Step 1 of 1: Adenosylhomocysteinase, gene ahcY (Cag_1548), UniProt Q3AQC2, EC 3.13.2.1
  S-adenosyl-L-homocysteine + H2O = L-homocysteine + adenosine [RHEA:21708]
  Cofactors: NAD(+)
  Location: Cytoplasm
  Function: May play a key role in the regulation of the intracellular concentration of adenosylhomocysteine.
  Evidence for the pathway: by sequence model

Pathway: L-homocysteine biosynthesis (amino-acid biosynthesis) in Chlorobium chlorochromatii (strain CaD3).
